Pathway: ethanolamine degradation
Organism: Listeria monocytogenes serotype 4b (strain CLIP80459)

Class: Amine and polyamine degradation

Member: Ethanolamine ammonia-lyase small subunit, gene eutC (Lm4b_01181), UniProt C1L282, EC 4.3.1.7
  ethanolamine = acetaldehyde + NH4(+) [RHEA:15313]
  Cofactors: adenosylcob(III)alamin
  Location: Bacterial microcompartment
  Evidence for the pathway: by sequence model
